Organism: Homo sapiens
Source: CollecTRI2
Regulator class: DNA-binding transcription factor
Content: signed links from curated resources and from text mining of abstracts (ExTRI2); counts in brackets are statements of an increase or a decrease

Activated targets (32):
- ABCB1 (ATP binding cassette subfamily B member 1): ExTRI2 (2 up, 0 down); PMID 25040744
- AXIN1 (axin 1): ExTRI2 (2 up, 0 down); PMID 22761862
- BCL2 (BCL2 apoptosis regulator): ExTRI2; PMID 25040744
- CCNB1 (cyclin B1): ExTRI2; PMID 26995652
- CCND1 (cyclin D1): ExTRI2, NTNU Curated (13 up, 0 down); PMID 12820964, 21518760, 16832343, 22761862, 23222713, 26995652, 21416054, 16823799 and 2 more
- CD44 (CD44 molecule (IN blood group)): ExTRI2; PMID 23977446
- CDK1 (cyclin dependent kinase 1): ExTRI2; PMID 26995652
- CEBPA (CCAAT enhancer binding protein alpha): ExTRI2; PMID 23285057
- CTNNB1 (catenin beta 1): ExTRI2 (4 up, 1 down); PMID 25323066, 27081861, 24114572
- CXCR4 (C-X-C motif chemokine receptor 4): ExTRI2 (7 up, 0 down); PMID 26993780, 34094677, 35273724
- EGFR (epidermal growth factor receptor): ExTRI2 (2 up, 0 down); PMID 26025929
- ELAVL1 (ELAV like RNA binding protein 1): ExTRI2; PMID 25116351
- ELF3 (E74 like ETS transcription factor 3): ExTRI2; PMID 30528231
- EPSTI1 (epithelial stromal interaction 1): ExTRI2, TRRUST (3 up, 0 down); PMID 24096480
- FHL2 (four and a half LIM domains 2): ExTRI2 (6 up, 0 down); PMID 26320172, 28943967
- IGF2 (insulin like growth factor 2): ExTRI2; PMID 28823965
- KDM4A (lysine demethylase 4A): ExTRI2 (2 up, 0 down); PMID 31624471
- MMP14 (matrix metallopeptidase 14): ExTRI2, TRRUST (5 up, 0 down); PMID 23812425
- MMP2 (matrix metallopeptidase 2): ExTRI2; PMID 23812425
- MMP9 (matrix metallopeptidase 9): ExTRI2, TRRUST (6 up, 0 down); PMID 21151179, 30528231
- MYC (MYC proto-oncogene, bHLH transcription factor): ExTRI2 (2 up, 0 down); PMID 22761862, 37152043
- PGP (phosphoglycolate phosphatase): ExTRI2; PMID 25040744
- POU5F1 (POU class 5 homeobox 1): ExTRI2; PMID 37152043, 32122144
- PPARG (peroxisome proliferator activated receptor gamma): ExTRI2; PMID 23285057
- PTK2 (protein tyrosine kinase 2): ExTRI2; PMID 30479372, 26993780
- SLC2A4 (solute carrier family 2 member 4): ExTRI2; PMID 31124603
- SOX2 (SRY-box transcription factor 2): ExTRI2; PMID 37152043, 32122144
- TAGLN (transgelin): ExTRI2; PMID 28066139
- TIAM1 (TIAM Rac1 associated GEF 1): ExTRI2; PMID 23264848
- VEGFA (vascular endothelial growth factor A): ExTRI2 (4 up, 0 down); PMID 30479372, 34094677
- VIM (vimentin): ExTRI2, TRRUST (2 up, 2 down); PMID 20728449, 25323066, 26320172
- ZEB1 (zinc finger E-box binding homeobox 1): ExTRI2; PMID 31499743

Repressed targets (13):
- BAX (BCL2 associated X, apoptosis regulator): ExTRI2; PMID 25040744
- CASP3 (caspase 3): ExTRI2; PMID 25040744
- CDH1 (cadherin 1): ExTRI2, TRRUST, NTNU Curated (2 up, 10 down); PMID 20728449, 23518002, 17671186, 21151179, 26133391, 18698484, 31499743, 26320172
- CDH2 (cadherin 2): ExTRI2, TRRUST (1 up, 2 down); PMID 20728449, 25323066
- CDKN1A (cyclin dependent kinase inhibitor 1A): ExTRI2; PMID 26995652
- DCTN6 (dynactin subunit 6): ExTRI2; PMID 26995652
- FN1 (fibronectin 1): ExTRI2, TRRUST (0 up, 2 down); PMID 20728449
- HBB (hemoglobin subunit beta): GOA, SIGNOR (0 up, 4 down); PMID 10756197
- HBG1 (hemoglobin subunit gamma 1): ExTRI2 (0 up, 2 down); PMID 17224162, 16023392
- KLF5 (KLF transcription factor 5): ExTRI2; PMID 28066139
- MIR132 (microRNA 132): ExTRI2; PMID 27294355, 35031788
- MIR141 (microRNA 141): ExTRI2; PMID 26025929
- NUMB (NUMB endocytic adaptor protein): ExTRI2; PMID 23977446

Targets with no sign in the literature, given a positive sign by the database's default rules (8):
- CDK4 (cyclin dependent kinase 4): ExTRI2; PMID 31624471
- HIF1A (hypoxia inducible factor 1 subunit alpha): ExTRI2; PMID 30479372
- HMGA2 (high mobility group AT-hook 2): ExTRI2; PMID 32874135
- MIR429 (microRNA 429): ExTRI2; PMID 32122144
- MMP7 (matrix metallopeptidase 7): ExTRI2; PMID 32874135
- NANOG (Nanog homeobox): ExTRI2; PMID 37152043
- SLC22A3 (solute carrier family 22 member 3): TRRUST; PMID 17671186
- USP44 (ubiquitin specific peptidase 44): ExTRI2; PMID 23222713

Regulator: KLF8 (KLF transcription factor 8)
